Reaction: L-alanine + L-lysine + L-phenylalanine = Phenylalanyl-Lysyl-Alanine + 2 H2O
Mass and charge balanced.
Compounds:
- L-alanine (MNXM1105732; chebi:57972), C3H7NO2, charge 0, SMILES C[C@H]([NH3+])C(=O)[O-]
- L-lysine (MNXM1364268; chebi:32551), C6H15N2O2, charge 1, SMILES [NH3+]CCCC[C@H]([NH3+])C(=O)[O-]
- L-phenylalanine (MNXM741664; chebi:58095), C9H11NO2, charge 0, SMILES [NH3+][C@@H](CC1=CC=CC=C1)C(=O)[O-]
- Phenylalanyl-Lysyl-Alanine (MNXM744837; biggM:phelysala), C18H29N4O4, charge 1, SMILES C[C@@H](NC(=O)[C@H](CCCC[NH3+])NC(=O)[C@H](N)CC1=CC=CC=C1)C(=O)O
- H2O (WATER; mnx:WATER), H2O, charge 0, SMILES [H]O[H]

The same reaction in each source database:
- BiGG: L-Alanine + L-Lysine + L-Phenylalanine = 2 H2O H2O + Phenylalanyl-Lysyl-Alanine
- VMH: 2 Water + Phenylalanyl-Lysyl-Alanine => L-alanine + L-lysine + L-phenylalanine

Names: Metabolism (Formation/Degradation) of PheLysAla

Source identifiers: BiGG PHELYSALAr, VMH PHELYSALAr
MetaNetX MNXR160652
